Pathway figure: Taxonomic and Functional Diversity Provides Insight into Microbial Pathways and Stress Responses in the Saline Qinghai Lake, China
Paper: Taxonomic and Functional Diversity Provides Insight into Microbial Pathways and Stress Responses in the Saline Qinghai Lake, China. Qiuyuan Huang, et al. PLoS One. 2014;9(11):e111681. PMC4218802, F5
Possible Homo sapiens genes, matched automatically to the figure's text: NBL1

Caption: The numbers in boxes represent either the percent or the RNA:DNA ratio of reads that were annotated as genes within each pathway for sites B and E.
